Olig2 (MGI:MGI:1355331)
GO-CAM causal activity model. Organism: Mus musculus.

Annotated activities:
- Olig2 has DNA-binding transcription factor activity [PMID 14573534]
- Olig2 has DNA-binding transcription factor activity, RNA polymerase II-specific; input Mnx1 [PMID 15655114]
- Olig2 has identical protein binding; input Olig2 [PMID 15655114]
- Olig2 acts causally upstream of or within positive regulation of oligodendrocyte differentiation [PMID 11566099]
- Olig2 acts causally upstream of or within regulation of DNA-templated transcription [PMID 14573534]
- Olig2 acts causally upstream of or within myelination [PMID 16436615]
- Olig2 acts causally upstream of or within oligodendrocyte differentiation (occurs in cerebral cortex; results in acquisition of features of oligodendrocyte) [PMID 16436615]
- Olig2 acts causally upstream of or within negative regulation of transcription by RNA polymerase II (input Mnx1) [PMID 15655114]
- Olig2 acts causally upstream of or within neuron fate commitment [PMID 11955448]
- Olig2 acts causally upstream of or within thalamus development (results in development of thalamus) [PMID 19357274]
- Olig2 acts causally upstream of or within spinal cord oligodendrocyte cell differentiation (occurs in spinal cord) [PMID 18287202]
- Olig2 acts causally upstream of or within negative regulation of neuron differentiation [PMID 11566099]
- Olig2 acts causally upstream of or within nervous system development [PMID 14573534]
- Olig2 acts causally upstream of or within spinal cord motor neuron differentiation [PMID 21338882]
- Olig2 acts causally upstream of or within spinal cord oligodendrocyte cell fate specification (occurs in spinal cord) [PMID 18287202]
- Olig2 has protein binding; input Neurog2 [PMID 15655114]
- Olig2 has protein binding; input Zfp488 [PMID 16908628]
- Olig2 has protein binding; input Nkx2-2 [PMID 14573534]
Other statements:
- Olig2 (located in cytoplasm) [PMID 14573534]
- Olig2 (located in nucleus (part of globus pallidus)) [PMID 20181579]
- Olig2 (located in nucleus) [PMID 14573534]
- Olig2 (part of transcription regulator complex) [PMID 10719889]